HSP60 (SGD:S000004249)
Organism: Saccharomyces cerevisiae S288C
Type: Gene Ontology causal activity model

Annotated activities:
- HSP60 has ATP hydrolysis activity [direct assay: PMID 7902576]
- HSP60 has DNA replication origin binding [direct assay: PMID 10869431]
- HSP60 acts in chaperone-mediated protein complex assembly [mutant phenotype: PMID 2645524]
- HSP60 acts in protein maturation [mutant phenotype: PMID 8097278]
- HSP60 acts in 'de novo' protein folding [mutant phenotype: PMID 1978929]
- HSP60 acts in protein stabilization [mutant phenotype: PMID 1359644]
- HSP60 acts in protein refolding [mutant phenotype: PMID 1359644]
- HSP60 acts in protein import into mitochondrial intermembrane space [mutant phenotype: PMID 1347713]
- HSP60 has obsolete unfolded protein binding [mutant phenotype: PMID 1359644]
- HSP60 has protein-folding chaperone binding; input HSP10 [physical interaction: PMID 9256426]
- HSP60 has single-stranded DNA binding [direct assay: PMID 10869431]
Other statements:
- HSP60 (located in mitochondrial nucleoid) [direct assay: PMID 10869431]
- HSP60 (located in mitochondrion) [high throughput direct assay: PMID 16823961]